Chorismate biosynthesis in Acidothermus cellulolyticus (strain ATCC 43068 / DSM 8971 / 11B)

Class: Metabolic intermediate biosynthesis

Sub-pathway: chorismate from D-erythrose 4-phosphate and phosphoenolpyruvate
Step 5 of 7: Shikimate kinase, gene aroK (Acel_1308), UniProt A0LUH0, EC 2.7.1.71
  shikimate + ATP = 3-phosphoshikimate + ADP + H(+) [RHEA:13121]
  Cofactors: Mg(2+)
  Location: Cytoplasm
  Evidence for the pathway: by sequence model
Step 6 of 7: 3-phosphoshikimate 1-carboxyvinyltransferase, gene aroA (Acel_0535), UniProt A0LS98, EC 2.5.1.19
  3-phosphoshikimate + phosphoenolpyruvate => 5-O-(1-carboxyvinyl)-3-phosphoshikimate + phosphate [RHEA:21256]
  Location: Cytoplasm
  Evidence for the pathway: by sequence model
Step 7 of 7: Chorismate synthase, gene aroC (Acel_1309), UniProt A0LUH1, EC 4.2.3.5
  5-O-(1-carboxyvinyl)-3-phosphoshikimate = chorismate + phosphate [RHEA:21020]
  Cofactors: FMNH2
  Function: Catalyzes the anti-1,4-elimination of the C-3 phosphate and the C-6 proR hydrogen from 5-enolpyruvylshikimate-3-phosphate (EPSP) to yield chorismate, which is the branch point compound that serves as the starting substrate for the three terminal pathways of aromatic amino acid biosynthesis. This reaction introduces a second double bond into the aromatic ring system.
  Evidence for the pathway: by sequence model
